L-leucine biosynthesis in Rhizobium meliloti (strain 1021) (Ensifer meliloti) (Sinorhizobium meliloti)

Class: Amino-acid biosynthesis

Sub-pathway: L-leucine from 3-methyl-2-oxobutanoate
Step 1 of 4: 2-isopropylmalate synthase, gene leuA (R02379), UniProt Q9X7L2, EC 2.3.3.13
  3-methyl-2-oxobutanoate + acetyl-CoA + H2O = (2S)-2-isopropylmalate + CoA + H(+) [RHEA:21524]
  Cofactors: Mg(2+)
  Location: Cytoplasm
  Evidence for the pathway: by sequence model
Step 2 of 4: 3-isopropylmalate dehydratase large subunit, gene leuC (R03206), UniProt Q92L76, EC 4.2.1.33
  (2R,3S)-3-isopropylmalate = (2S)-2-isopropylmalate [RHEA:32287]
  Cofactors: [4Fe-4S] cluster
  Function: Catalyzes the isomerization between 2-isopropylmalate and 3-isopropylmalate, via the formation of 2-isopropylmaleate.
  Evidence for the pathway: by sequence model
Step 2 of 4: 3-isopropylmalate dehydratase small subunit, gene leuD (R03178), UniProt Q92LA1, EC 4.2.1.33
  (2R,3S)-3-isopropylmalate = (2S)-2-isopropylmalate [RHEA:32287]
  Evidence for the pathway: by sequence model
Step 3 of 4: 3-isopropylmalate dehydrogenase, gene leuB (R03310), UniProt Q92KY8, EC 1.1.1.85
  (2R,3S)-3-isopropylmalate + NAD(+) = 4-methyl-2-oxopentanoate + CO2 + NADH [RHEA:32271]
  Cofactors: Mg(2+), Mn(2+)
  Location: Cytoplasm
  Evidence for the pathway: by sequence model
